EC 4.1.3.36: 1,4-dihydroxy-2-naphthoyl-CoA synthase (BRENDA) (part 2 of 2)
Reaction: 4-(2-carboxyphenyl)-4-oxobutanoyl-CoA = 1,4-dihydroxy-2-naphthoyl-CoA + H2O

Song, H.; Sung, H.P.; Tse, Y.S.; Jiang, M.; Guo, Z. Ligand-dependent active-site closure revealed in the crystal structure of Mycobacterium tuberculosis MenB complexed with product analogues (2014), Acta Crystallogr. Sect. D, 70, 2959-2969 .
Organisms: Mycobacterium tuberculosis, Mycobacterium tuberculosis H37Rv
Protein: menB (P9WNP5) [Mycobacterium tuberculosis, Mycobacterium tuberculosis H37Rv]
Natural substrates and products: o-succinylbenzoyl-CoA -> 1,4-dihydroxy-2-naphthoyl-CoA + H2O [Mycobacterium tuberculosis, Mycobacterium tuberculosis H37Rv]
Cofactors: the enzyme is cofactor-free [Mycobacterium tuberculosis]
Subunits: homohexamer (x-ray crystallography) [Mycobacterium tuberculosis]
Crystal structure: in complex with 1-hydroxy-2-naphthoyl-CoA or salicylyl-CoA, hanging drop vapor diffusion method, using 0.3 M NaCl, 0.1 M Tris-HCl pH 8.0, 25% (w/v) PEG 3350 [Mycobacterium tuberculosis]
Cloning: expressed in Escherichia coli BL21(DE3) cells [Mycobacterium tuberculosis]
Purification: HiTrap chelating column chromatography and Sephacryl S-100 gel filtration [Mycobacterium tuberculosis]
Names used: 1,4-dihydroxy-2-naphthoyl coenzyme A synthase [Mycobacterium tuberculosis]; DHNA-CoA synthase [Mycobacterium tuberculosis]; MenB [Mycobacterium tuberculosis]; Rv0548c [Mycobacterium tuberculosis]

Passi, A.; Rajput, N.K.; Wild, D.J.; Bhardwaj, A. RepTB a gene ontology based drug repurposing approach for tuberculosis (2018), J. Cheminform., 10, 24 .
Organisms: Mycobacterium tuberculosis
Natural substrates and products: o-succinylbenzoyl-CoA -> 1,4-dihydroxy-2-naphthoyl-CoA + H2O
Inhibitors (-): 2-aminopimelic acid; 3-hydroxybutyryl-CoA; adenosine 5'-propylphosphate; dalfopristin; O5'-(4-(3-[2-[2-((R)-3-hydroxy-4-(trimethylammonio)-1-oxo-butyl)sulfanyl-ethylcarbamoyl]-ethylcarbamoyl]-(R)-3-hydroxy-2,2-dimethyl-propyl)-1-hydroxy-3-oxido-1,3-dioxo-2,4-dioxa-1,3-diphosphabut-1-yl) 3'-phospho-adenosine; oxidized coenzyme A; pantothenic acid; pimelic acid; S-acetyl-L-cysteine; succinamide-CoA; succinyl-CoA; virginiamycin M1
Names used: MenB; Rv0548c